Management of EGFR-mutated non-small-cell lung cancer: practical implications from a clinical and pathology perspective
Management of EGFR-mutated non-small-cell lung cancer: practical implications from a clinical and pathology perspective. M. Cabanero, et al. Curr Oncol. 2017 Apr;24(2):111-119. PMC5407862, F1

Mechanisms of resistance to epidermal growth factor receptor (EGFR) tyrosine kinase inhibitors (TKIs) can be broadly categorized into central nervous system (CNS) sanctuary, target alteration, bypass pathway activation, histologic transformation, and downstream pathway activation. Ampl = amplification; gold star = mutation; rebound effect = upregulation of tyrosine kinases after ERK or PI3K pathway inhibition; EMT = epithelial-to-mesenchymal transition.

Possible Homo sapiens genes, matched automatically to the figure's text: HGF, GAS6, EGFR, BRAF, PTEN, MTOR, MAPK1
